EC 3.1.3.32: polynucleotide 3'-phosphatase (BRENDA) (part 2 of 3)
Reaction: a 3'-phosphopolynucleotide + H2O = a polynucleotide + phosphate

Protein in Tequatrovirus T4: studied in [Sirotkin 1978, Zhu 2006, Zhu 2007, Song 2010, Liu 2014, Jiang 2014, Das 2013]; pseT (P06855) (cf. EC 2.7.1.78) [Ma 2016]; pseT (P06855) (cf. 2.7.1.78) [Zhang 2019, Dong 2015]
Reaction and mechanism in Tequatrovirus T4: a 3'-phosphopolynucleotide + H2O = a polynucleotide + phosphate (also 5-hydroxylkinase activity) [Sirotkin 1978]
Natural substrates and products in Tequatrovirus T4: 3'-phospho-5'-hydroxy-DNA + H2O -> ? [Jiang 2014]; 3'-phospho-5'-hydroxy-RNA + H2O -> ? [Das 2013]; a RNA 2',3'-cyclic phosphate end + H2O -> a RNA 3'-phosphate + phosphate (the enzyme also has RNA 2'-phosphatase activity) [Das 2013]
Substrates and products in Tequatrovirus T4: 3'-dTMP + H2O -> ? [Sirotkin 1978]; 3'-phospho-5'-hydroxy-DNA -> ? [Zhu 2006, Zhu 2007]; FAM-5'-TAGAGAGAGAGAGAGAGAGAGAGCGCA CCTAAAGGGTGCG-phospho-3' + H2O -> FAM-5'-TAGAGAGAGAGAGAGAGAGAGAGCGCA CCTAAAGGGTGCG-hydroxyl-3' + phosphate (the primer probe can be dephosphorylated by the enzyme into a 3'-hydroxyl end) [Liu 2014]; 3'-phospho-5'-hydroxy-ATTCGTGTGAGAAAACCCAACCCGCCCTACCCAAAAGTCAGATGA + H2O -> ? (the enzyme mediates 5'-phosphorylation of ATTCGTGTGAGAAAACCCAACCCGCCCTACCCAAAAGTCAGATGA) [Jiang 2014]; polynucleotide kinase/phosphatase is a bifunctional enzyme with 5'-kinase and 3'-phosphatase activities which can generate 5'-phosphate and 3'-hydroxyl groups at damaged DNA termini, thus permitting subsequent repair proteins to replace missing nucleotides and rejoin broken strands [Jiang 2014]
Inhibitors (-) in Tequatrovirus T4: heparin [Song 2010, Ma 2016]; optimization of a rapid high-throughput screening method for detection of DNA 3'-phosphatases and their inhibitors, overview [Song 2010]; heparin (heparin exhibits an IC50 of 0.16 mg/ml) [Liu 2014]
IC50 in Tequatrovirus T4: for heparin (IC50 value is 0.00017 mg/ml, 37°C, pH 7.2) [Ma 2016]
Function in Tequatrovirus T4: physiological function (DNA 3'-phosphatases play a unique role in repair of double strand breaks induced by DNA damaging agents, such as ionizing radioation or oxidative stress) [Song 2010]; physiological function (this enzyme plays an important role in nucleic acid metabolism and DNA repairing during strand interruption) [Jiang 2014]
Variants in Tequatrovirus T4: D187A (less than 1% activity of the wild type enzyme) [Zhu 2007]; D187E (less than 1% activity of the wild type enzyme) [Zhu 2007]; D187N (less than 1% activity of the wild type enzyme) [Zhu 2007]; D277A (less than 1% activity of the wild type enzyme) [Zhu 2007]; D277E (retains 93% activity of the wild type enzyme) [Zhu 2007]; D277N (less than 1% activity of the wild type enzyme) [Zhu 2007]; E195A/Y205A (retains 22% activity of the wild type enzyme) [Zhu 2007]; E219A (retains 51% activity of the wild type enzyme) [Zhu 2007]; E233A (retains 45% activity of the wild type enzyme) [Zhu 2007]; E292A/W294A (retains 3% activity of the wild type enzyme) [Zhu 2007]; G212A (retains 37% activity of the wild type enzyme) [Zhu 2007]; K198A (retains 82% activity of the wild type enzyme) [Zhu 2007]; K253A (retains 95% activity of the wild type enzyme) [Zhu 2007]; K258A (less than 1% activity of the wild type enzyme) [Zhu 2007]; K258Q (less than 1% activity of the wild type enzyme) [Zhu 2007]; K258R (less than 1% activity of the wild type enzyme) [Zhu 2007]; M199A/Y200A (retains 19% activity of the wild type enzyme) [Zhu 2007]; N190A/M192A (retains 18% activity of the wild type enzyme) [Zhu 2007]; R229A (retains 94% activity of the wild type enzyme) [Zhu 2007]; R287A/Q295A (retains 2% activity of the wild type enzyme) [Zhu 2007]; S211A (less than 1% activity of the wild type enzyme) [Zhu 2007]; S211T (shows 130% activity of the wild type enzyme) [Zhu 2007]; S298A/D300A (retains 27% activity of the wild type enzyme) [Zhu 2007]; T222A (retains 94% activity of the wild type enzyme) [Zhu 2007]; T251A (shows 120% activity of the wild type enzyme) [Zhu 2007]; D167N (the mutant converts a RNA 2',3'-cyclic phosphate end to RNA 3'-phosphate) [Das 2013]; S211A (the mutant transiently accumulates phosphor-RNA during 2',3'-cyclic phosphate removal) [Das 2013]
Subunits in Tequatrovirus T4: homotetramer (x-ray crystallography) [Zhu 2007]
Temperature optimum in Tequatrovirus T4: 37 °C (assay at) [Sirotkin 1978]
Crystal structure in Tequatrovirus T4: hanging drop vapour diffusion method with 100 mM sodium cacodylate (pH 6.6), 12% PEG-8000, 0.2 M ammonium sulfate, 20 mM urea, and 5 mM dithiothreitol, at 23°C [Zhu 2007]
Cloning in Tequatrovirus T4: expressed in Escherichia coli BL21 (DE3) cells [Zhu 2007]; expressed in Escherichia coli BL21(DE3) cells [Das 2013]
Purification in Tequatrovirus T4: Ni2+-nitrilotriacetic acid-agarose chromatography [Zhu 2007]; Ni-agarose column chromatography [Das 2013]
Application in Tequatrovirus T4: analysis (assay for the detection of T4 polynucleotide kinase/phosphatase activity based on a terminal transferase-aided photoinduced electron transfer strategy. The method is highly sensitive, the T4 PNKP detection limit is 0.01 U/ml) [Ma 2016]; analysis (fluorometric method for the determination of the activity of T4 polynucleotide kinase phosphatase PNKP. A partially doublestranded DNA substrate is dephosphorylated on addition of T4 PNKP to generate the long dsDNA, which acts as a template for synthesizing copper nanoclusters. The assay has an analytical range from 0.07 U/ml to 15 U/ml and a detection limit of 0.06 U/ml) [Zhang 2019]; analysis (label-free fluorescent assay for T4 polynucleotide kinase/phosphatase PNKP activity using poly(thymine)-templated fluorescent copper nanoparticles as a fluorescent indicator. A T-rich hairpin primer with a 3'-phosphoryl end, serves as both the substrate for T4 PNKP and DNA template for the formation of fluorescent copper nanoparticles. Upon hydrolysis by T4 PNKP, the resulting hairpin primer with a 3'-hydroxyl end is elongated to form a long double-strand product by DNA polymerase, which prohibits the formation of fluorescent copper nanoparticles) [Dong 2015]
Names used in Tequatrovirus T4: PNKP [Zhu 2006, Zhu 2007, Song 2010, Liu 2014, Jiang 2014, Das 2013]; polynucleotide kinase-phosphatase [Zhu 2006, Das 2013]; 3' phosphatase [Zhu 2007]; T4 polynucleotide kinase/phosphatase [Zhu 2007]; DNA 3'-phosphatase [Song 2010]; polynucleotide kinase phosphatase [Song 2010, Liu 2014]; polynucleotide kinase/phosphatase [Jiang 2014]

Protein in Rattus norvegicus: enzyme also is polynucleotide 5'-hydroxyl kinase [Habraken 1988, Habraken 1986]; studied in [Habraken 1983, Pheiffer 1982]
Reaction and mechanism in Rattus norvegicus: a 3'-phosphopolynucleotide + H2O = a polynucleotide + phosphate (also 5-hydroxylkinase activity) [Habraken 1988, Habraken 1986]
Natural substrates and products in Rattus norvegicus: 3'-phopsho-5'-hydroxy-DNA -> ? (the enzyme is capable of converting a 3'-phosphate/5'-OH strand of nicked DNA, which is unreparable by DNA ligase into a reparable 3'-OH/5'-phosphate nick in double stranded DNA) [Habraken 1986, Habraken 1983]
Substrates and products in Rattus norvegicus: 3'-phosphopolynucleotide + H2O -> polynucleotide + phosphate [Habraken 1988]; DNA with 3'-phosphate ends + H2O -> DNA + phosphate [Habraken 1988]; DNA with 5'-hydroxyl ends + ATP -> DNA with 5'-phosphate ends + ADP [Habraken 1988]; 3'-phospho-5'-hydroxy-poly(dT,dA) + H2O -> 3'-hydroxy-5'-phospho-poly(dT,dA) (poly(dT,dA) with a 3' phosphate and and 5' OH group, preparation of substrate, presence of ATP) [Habraken 1986]; oligodeoxyadenylate 3'-phosphate + H2O -> oligodeoxyadenylate + phosphate [Pheiffer 1982]; pTp + H2O -> pT + phosphate [Pheiffer 1982]
Metals and ions in Rattus norvegicus: Mg2+ (stimulates) [Habraken 1988]; Mn2+ (stimulates) [Habraken 1988]; Zn2+ (stimulates less efficiently than Mg2+, Mn2+) [Habraken 1988]; Mg2+ (required) [Pheiffer 1982]
Inhibitors (-) in Rattus norvegicus: diphosphate (no effect on 3'-phosphatase, inhibition of 5'-hydroxyl kinase) [Habraken 1988]; EDTA [Habraken 1988, Habraken 1983]; PO43- (5'-hydroxyl kinase, little effect on 3'-phosphatase) [Habraken 1988]; SO42- (5'-hydroxyl kinase, little effect on 3'-phosphatase) [Habraken 1988]
KM in Rattus norvegicus: 0.0039 mM for DNA with 5'-hydroxyl ends [Habraken 1988]; 0.069 mM for ATP [Habraken 1988]; 0.548 mM for 3'-phosphopolynucleotide [Habraken 1988]
Localisation in Rattus norvegicus: chromatin [Habraken 1988, Habraken 1986, Habraken 1983]
Source tissue in Rattus norvegicus: liver [Habraken 1988, Habraken 1986, Habraken 1983, Pheiffer 1982]
Subunits in Rattus norvegicus: dimer (2 * 40000, SDS-PAGE) [Habraken 1988]
Molecular weight in Rattus norvegicus: 40000 Da (2 * 40000, SDS-PAGE) [Habraken 1988]; 79000 Da (gel filtration) [Habraken 1988]
pH optimum in Rattus norvegicus: 5.5 (5'-hydroxyl kinase activity) [Habraken 1988]; 6 (3'-phosphatase activity, 2 optima: pH 6.0 and pH 7.5) [Habraken 1988]; 7.5 (3'-phosphatase activity, 2 optima: pH 6.0 and pH 7.5) [Habraken 1988]
Temperature optimum in Rattus norvegicus: 37 °C (assay at) [Pheiffer 1982]
Thermal stability in Rattus norvegicus: 37 °C (5'-hydroxyl kinase activity inactivated much faster than 3'-phosphatase activity, ATP protects against thermal denaturation) [Habraken 1988]
Stability in Rattus norvegicus: ATP protects against thermal denaturation and trypsin digestion [Habraken 1988]
Purification in Rattus norvegicus: enzyme also is polynucleotide 5'-hydroxyl kinase [Habraken 1988, Habraken 1986]

Protein in Schizosaccharomyces pombe: pnk1 (O13911) [Jilani 2002]; bifunctional enzyme, 5'-kinase/3'-phosphatase [Meijer 2002]; studied in [Freschauf 2009]; several strains, gene pnk1 [Kashkina 2012]
Substrates and products in Schizosaccharomyces pombe: bleomycin-damaged DNA + H2O -> ? [Jilani 2002]; H2O2-damaged DNA + H2O -> ? [Jilani 2002]
Metals and ions in Schizosaccharomyces pombe: Mg2+ (required, best at 5-10 mM) [Jilani 2002]; Mn2+ (can partly replace Mg2+) [Jilani 2002]; not stimulating: Cu2+, Co2+, Fe2+, Ca2+ [Jilani 2002]; NaCl (can replace Mg2+ at 50 mM, inhibitory at 250 mM) [Jilani 2002]
Inhibitors (-) in Schizosaccharomyces pombe: NaCl (can replace Mg2+ at 50 mM, inhibitory at 250 mM) [Jilani 2002]; 2-(1-hydroxyundecyl)-1-(4-nitrophenylamino)-6-phenyl-6,7a-dihydro-1H-pyrrolo[3,4-b]pyridine-5,7(2H,4aH)-dione (A12B4C3) [Freschauf 2009]; sensitivity to methyl methanesulfonate of all single and double mutant combinations of nth1, apn2, tdp1 and pnk1 [Kashkina 2012]
IC50 in Schizosaccharomyces pombe: for 2-(1-hydroxyundecyl)-1-(4-nitrophenylamino)-6-phenyl-6,7a-dihydro-1H-pyrrolo[3,4-b]pyridine-5,7(2H,4aH)-dione (32% inhibition at 0.05 mM) [Freschauf 2009]
Function in Schizosaccharomyces pombe: malfunction (pnk1pku70 and pnk1rhp51 double mutants are more sensitive to gamma-radiation than single mutants. Mutation pnk1apn2 is synthetically lethal. But the nth1pnk1apn2 and tdp1pnk1apn2 triple mutants are viable, implying that single-strand breaks with 3'-blocked termini produced by Nth1 and Tdp1 contribute to synthetic lethality) [Kashkina 2012]; metabolism (Pnk1 and Apn2 may function in parallel pathways essential for the repair of endogenous DNA damage) [Kashkina 2012]; physiological function (Pnk1 phosphatase activity, but not kinase activity, is required for DNA repair. Pnk1's primary role is independent of either homologous recombination or non-homologous end joining mechanisms. Construction of a model where Tdp1 and Pnk1 act in concert in an Apn2-independent base excision repair pathway to repair 3'-blocked termini produced by Nth1) [Kashkina 2012]
Localisation in Schizosaccharomyces pombe: nucleus [Meijer 2002]
Variants in Schizosaccharomyces pombe: enzyme deletion mutant, does not affect cell growth but results in significant hypersensitivity to gamma-radiation or to camptothecin, expression of human enzyme in the mutant restores hypersensitivity [Meijer 2002]; generation of pnk1pku70 and pnk1rhp51 double mutants, and pnk1 single mutants. Mutation pnk1apn2 is synthetically lethal. But the nth1pnk1apn2 and tdp1pnk1apn2 triple mutants are viable [Kashkina 2012]
Subunits in Schizosaccharomyces pombe: x * 45000, SDS-PAGE [Jilani 2002]
Molecular weight in Schizosaccharomyces pombe: 45000 Da (x * 45000, SDS-PAGE) [Jilani 2002]
Purification in Schizosaccharomyces pombe: partial [Jilani 2002]
Names used in Schizosaccharomyces pombe: Pnk1 [Meijer 2002, Kashkina 2012]; polynucleotide kinase/phosphatase [Freschauf 2009, Kashkina 2012]

Protein in Omegavirus omega: bifunctional enzyme with proximal 5-kinase and disal 3-phosphatase activity [Zhu 2004]
Substrates and products in Omegavirus omega: dTMP + H2O -> thymidine + phosphate [Zhu 2004]; phosphorylated DNA ends + H2O -> ? [Zhu 2004]; phosphorylated DNA-ends + H2O <=> DNA-ends + phosphate [Zhu 2004]
Metals and ions in Omegavirus omega: Co2+ (divalent metal ion required, fulfilled by Co2+, Mg2+, Mn2+ at 10 mM) [Zhu 2004]; Mg2+ (divalent metal ion required, fulfilled by Co2+, Mg2+, Mn2+ at 10 mM) [Zhu 2004]; Mn2+ (divalent metal ion required, fulfilled by Co2+, Mg2+, Mn2+ at 10 mM) [Zhu 2004]
kcat in Omegavirus omega: 0.003 s-1 for phosphorylated DNA ends [Zhu 2004]; 0.63 s-1 for dTMP [Zhu 2004]; 6.08 s-1 for dTMP [Zhu 2004]
Specific activity in Omegavirus omega: 19 µmol/min/mg (3-phosphatase activity) [Zhu 2004]
Variants in Omegavirus omega: D175A (reduced 5-kinase activity, no 3-phosphatase activity) [Zhu 2004]; K16A (retains 5-kinase activity, reduced 3-phosphatase activity) [Zhu 2004]
Subunits in Omegavirus omega: tetramer (4 * 40000, His10-tagged enzyme, SDS-PAGE) [Zhu 2004]
Molecular weight in Omegavirus omega: 40000 Da (4 * 40000, His10-tagged enzyme, SDS-PAGE) [Zhu 2004]; 80000-160000 Da (sedimentation analysis) [Zhu 2004]
pH optimum in Omegavirus omega: 5.5 [Zhu 2004]
Names used in Omegavirus omega: PNKP [Zhu 2004]

Protein in Plasmodium falciparum: studied in [Mani 2010, Siribal 2011]
Natural substrates and products in Plasmodium falciparum: polynucleotide kinase/phosphatase is a bifunctional enzyme that can phosphorylate the 5'-OH termini and dephosphorylate the 3'-phosphate termini of DNA. Recombinant GFP-tagged PfPNKP dephosphorylates single-stranded substrates or double-stranded substrates with a short 3-single-stranded overhang, but not double-stranded substrates that mimicked single-strand breaks [Mani 2010]; 3'-phosphopolynucleotide + H2O -> polynucleotide + phosphate [Siribal 2011]; polynucleotide kinase/phosphatase is a bifunctional enzyme that can phosphorylate the 5'-OH termini and dephosphorylate the 3'-phosphate termini of DNA. 3'-Phosphatase activity is detected, and PfPNKP dephosphorylates single-stranded substrates or double-stranded substrates with a short 3'-single-stranded overhang, but not double-stranded substrates that mimick single-strand breaks. But the recombinant PfPNKP does not reveal 5'-kinase activity [Siribal 2011]
Substrates and products in Plasmodium falciparum: recombinant enzyme shows no activity with micrococcal nuclease digested DNA, nicked DNA, GC and AT rich 20-, 10-, 8-, 5-base oligonucleotides, and polyA that contain 5'-hydroxyl termini [Siribal 2011]
Function in Plasmodium falciparum: physiological function (polynucleotide kinase/phosphatase is a bifunctional enzyme that can phosphorylate the 5'-OH termini and dephosphorylate the 3'-phosphate termini of DNA. It is a DNA repair enzyme involved in the processing of strand break termini, which permits subsequent repair proteins to replace missing nucleotides and rejoin broken strands. PfPNKP may not be involved in single-strand break repair, since alternative terminal processing mechanisms can substitute for PfPNKP, and that PfPNKP DNA repair actions may be confined to overhanging termini of double-strand breaks) [Mani 2010]; evolution (differences between PfPNKP and the other PNKP Walker A box/P loops: the sequence of the P-loop consensus sequence is hGxPGxGKSTh (h is hydrophobic, x is any amino acid), whereas the sequence of the P-loop of PfPNKP is IGPPGCGKTFL. Second, the difference between glutamic acid at position 330 of PfPNKP) [Siribal 2011]; physiological function (PfPNKP may not be involved in single-strand break repair, since alternative terminal processing mechanisms can substitute for PfPNKP, PfPNKP DNA repair actions may be confined to overhanging termini of double-strand breaks) [Siribal 2011]
Source tissue in Plasmodium falciparum: trophozoite [Siribal 2011]
Subunits in Plasmodium falciparum: x * 55584, recombinant GST-tagged enzyme, mass spectrometry [Siribal 2011]
Molecular weight in Plasmodium falciparum: 55584 Da (x * 55584, recombinant GST-tagged enzyme, mass spectrometry) [Siribal 2011]
pH optimum in Plasmodium falciparum: 7.2 (assay at) [Mani 2010]
Temperature optimum in Plasmodium falciparum: 37 °C (assay at) [Mani 2010]
Cloning in Plasmodium falciparum: gene PfPNKP, DNA and amino acid sequence determination and analysis, expression of GST-PfPNKP in Escherichia coli strain Rosetta (DE3) pLysS [Mani 2010]; DNA and amino acid sequence determination and analysis, expression of GST-tagged enzyme in Escherichia coli strain Rosetta (DE3) pLysS [Siribal 2011]
Purification in Plasmodium falciparum: recombinant GST-tagged enzyme from Escherichia coli strain Rosetta (DE3) pLysS by glutathione affinity chromatography [Siribal 2011]
Names used in Plasmodium falciparum: PNKP [Mani 2010, Siribal 2011]; polynucleotide kinase/phosphatase [Mani 2010, Siribal 2011]

Protein in Mus musculus: studied in [Freschauf 2009, Weinfeld 2011]; Pnkp (Q9JLV6) (bifunctional polynucleotide phosphatase/kinase, cf. EC 2.7.1.78) [Havali-Shahriari 2017, Shimada 2015, Chatterjee 2015]
Activators (+) in Mus musculus: XRCC1 (DNA repair scaffold protein, mechanism, overview) [Weinfeld 2011]; XRCC4 (DNA repair scaffold protein, mechanism, overview) [Weinfeld 2011]
Inhibitors (-) in Mus musculus: 2-(1-hydroxyundecyl)-1-(4-nitrophenylamino)-6-phenyl-6,7a-dihydro-1H-pyrrolo[3,4-b]pyridine-5,7(2H,4aH)-dione (A12B4C3) [Freschauf 2009]
IC50 in Mus musculus: for 2-(1-hydroxyundecyl)-1-(4-nitrophenylamino)-6-phenyl-6,7a-dihydro-1H-pyrrolo[3,4-b]pyridine-5,7(2H,4aH)-dione (94% inhibition at 0.05 mM) [Freschauf 2009]
Function in Mus musculus: PNKP function is modulated by interaction with the DNA repair scaffold proteins XRCC1 and XRCC4, which is mediated by binding of the PNKP FHA domain to phosphorylated motifs on XRCC1 and XRCC4, overview. The crystal structure of murine PNKP shows that the two catalytic active sites are positioned on the same side of the protein [Weinfeld 2011]; physiological function (polynucleotide kinase/phosphatase serves a crucial role in the repair of DNA strand breaks by catalyzing the restoration of 5'-phosphate and 3'-hydroxyl termini. It is involved in single-strand break repair and participates in several DNA repair pathways through interactions with other DNA repair proteins, notably XRCC1 and XRCC4, regulation and enzyme recruitment, overview. Physiological importance of PNKP in maintaining the genomic stability of normal tissues, particularly developing neural cells, as well as enhancing the resistance of cancer cells to genotoxic therapeutic agents. The enzyme also performs base excision and double-strand break repair, overview) [Weinfeld 2011]; physiological function (the phosphatase domain binds 3'-phosphorylated single-stranded DNAs in a manner that is highly dependent on the presence of the 3'-phosphate. Double-stranded substrate binding is not as dependent on the 3'-phosphate. The predicted loss of energy due to base pair disruption upon binding of the phosphatase active site is likely balanced by favorable interactions between the liberated complementary strand and PNKP. The surrounding surfaces of the active site cleft are important in binding to double-stranded substrates) [Havali-Shahriari 2017]; physiological function (mice with PNKP inactivation in neural progenitors manifest neurodevelopmental abnormalities and postnatal death. The phenotype involves defective base excision repair and nonhomologous end-joining. Mice homozygous for the T424GfsX48 frame-shift allele are lethal embryonically, and attenuated PNKP levels akin to microcephaly with seizures syndrome show general neurodevelopmental defects. Directed postnatal neural inactivation of PNKP affects specific subpopulations including oligodendrocytes) [Shimada 2015]; physiological function (transgenic mice conditionally expressing the pathological form of human ataxin-3, a polyglutamine repeat-containing protein mutated in spinocerebellar ataxia type 3, also show decreased 3'-phosphatase activity of PNKP, mostly in the deep cerebellar nuclei) [Chatterjee 2015]
Variants in Mus musculus: D170A (mutation of the first aspartate of the conserved phosphatase motif, catalytically inactive but structurally intact protein) [Havali-Shahriari 2017]
Subunits in Mus musculus: PNK phosphatase is a multidomain enzyme that consists of an N-terminal forkhead-associated domain and a C-terminal catalytic domain composed of fused phosphatase and kinase subdomains, structure of mammalian PNK phosphatase, overview [Weinfeld 2011]
Cloning in Mus musculus: expression in Escherichia coli, full-length enzyme and catalytic domain, i.e. residues 141-522 [Havali-Shahriari 2017]
Application in Mus musculus: analysis (fluorescence polarization methods can detect specific binding of single-stranded DNAs with the phosphatase domain, but not specific interactions between the PNKP phosphatase and double-stranded substrates) [Havali-Shahriari 2017]
Names used in Mus musculus: polynucleotide kinase/phosphatase [Freschauf 2009, Weinfeld 2011]; PNKP [Weinfeld 2011]

Protein in Rhodothermus phage RM378: studied in [Blondal 2005]
Substrates and products in Rhodothermus phage RM378: 3'-TMP + H2O -> ? [Blondal 2005]; cAMP + H2O -> ? [Blondal 2005]
Metals and ions in Rhodothermus phage RM378: Mg2+ (activity relatively low on cAMP at pH 6 using Mg2+. When Mg2+ is replaced with Mn2+ in the 3'-phosphohydrolase assay on the cAMP substrate, the activity increases, resulting in an 10fold increase in activity at 1 mM concentration) [Blondal 2005]; Mn2+ (activity relatively low on cAMP at pH 6 using Mg2+. When Mg2+ is replaced with Mn2+ in the 3'-phosphohydrolase assay on the cAMP substrate, the activity increases, resulting in an 10fold increase in activity at 1 mM concentration) [Blondal 2005]
KM in Rhodothermus phage RM378: 0.006 mM for 3'-TMP [Blondal 2005]; 0.7 mM for cAMP [Blondal 2005]
kcat in Rhodothermus phage RM378: 0.017 s-1 for cAMP [Blondal 2005]; 0.16 s-1 for 3'-TMP [Blondal 2005]
pH optimum in Rhodothermus phage RM378: 6 [Blondal 2005]
pH range in Rhodothermus phage RM378: 5.5-7 (pH 5.5: about 50% of maximal activity, pH 7.0: abput 35% of maximal activity) [Blondal 2005]
Temperature optimum in Rhodothermus phage RM378: 75 °C [Blondal 2005]
Temperature range in Rhodothermus phage RM378: 60-80 °C (60°C: about 50% of maximal activity, 80°C: about 80% of maximal activity) [Blondal 2005]
Thermal stability in Rhodothermus phage RM378: 60-65 °C (2 h, stable up to) [Blondal 2005]
Cloning in Rhodothermus phage RM378: expression in Escherichia coli [Blondal 2005]
Names used in Rhodothermus phage RM378: 5'-polynucleotide kinase/3'-phosphatase (the polynucleotide kinase has a 5'-kinase domain as well as a 3'-phosphohydrolase domain) [Blondal 2005]

Protein in Kostyavirus CJW1: bifunctional enzyme with proximal 5-kinase and disal 3-phosphatase activity [Zhu 2004]
Substrates and products in Kostyavirus CJW1: dTMP + H2O -> thymidine + phosphate [Zhu 2004]; phosphorylated DNA ends + H2O -> ? [Zhu 2004]; phosphorylated DNA-ends + H2O <=> DNA-ends + phosphate [Zhu 2004]
Metals and ions in Kostyavirus CJW1: Co2+ (divalent cation required, order of decreasing preference: Co2+, Mg2+, Mn2+) [Zhu 2004]; Mg2+ (divalent cation required, order of decreasing preference: Co2+, Mg2+, Mn2+) [Zhu 2004]; Mn2+ (divalent cation required, order of decreasing preference: Co2+, Mg2+, Mn2+) [Zhu 2004]
kcat in Kostyavirus CJW1: 0.0043 s-1 for phosphorylated DNA ends [Zhu 2004]; 0.58 s-1 for dTMP [Zhu 2004]; 6.08 s-1 for dTMP [Zhu 2004]
Variants in Kostyavirus CJW1: D169A (half of wild type 5-kinase activity, almost complete loss of 3-phosphatase activity) [Zhu 2004]; K15A (no 5-kinase activity, reduced 3-phosphates activity) [Zhu 2004]
pH optimum in Kostyavirus CJW1: 5.5 [Zhu 2004]

Protein in unidentified baculovirus: studied in [Martins 2004]
Substrates and products in unidentified baculovirus: d(TTTAATCAATTGCGACCCp) + H2O -> phosphate + d(TTTAATCAATTGCGACCC) (reaction with the end-healing domain Rnl1-(394-694), that consists of a proximal 5'-kinase module with an essential P-loop motif (404GSGKS408) and a distal 3'-phosphatase module with an essential acylphosphatase motif (560DLDGT564)) [Martins 2004]
Metals and ions in unidentified baculovirus: Mg2+ (divalent cation required, activity is proportional to Mg2+ concentration in the range of 0-0.3 mM and reach a plateau at 0.6-5 mM) [Martins 2004]
Variants in unidentified baculovirus: D560A (mutation abolishes phosphatase activity of the C-terminal domain Rnl1-(394-694)) [Martins 2004]; K407A (mutation has no effect on phosphatase activity of the C-terminal domain Rnl1-(394-694)) [Martins 2004]
pH optimum in unidentified baculovirus: 6 (reaction with the end-healing domain Rnl1-(394-694)) [Martins 2004]
pH range in unidentified baculovirus: 5-7.5 (pH 5.0: about 30% of maximal activity, pH 7.5: about 35% of maximal activity, reaction with the end-healing domain Rnl1-(394-694)) [Martins 2004]
Cloning in unidentified baculovirus: wild-type C-terminal domain Rnl1-(394-694) and mutated versions K407A and D560A are produced in Escherichia coli as a His10 fusion. The end-healing domain Rnl1-(394-694) consists of a proximal 5'-kinase module with an essential P-loop motif (404GSGKS408) and a distal 3'-phosphatase module with an essential acylphosphatase motif (560DLDGT564) [Martins 2004]
Purification in unidentified baculovirus: wild-type C-terminal domain Rnl1-(394-694) and mutated versions K407A and D560A, produced in Escherichia coli as a His10 fusion [Martins 2004]
Names used in unidentified baculovirus: RNA ligase 1 (trifunctional enzyme catalzes RNA ligase, polynucleotide 5'-kinase, and polynucleotide 3'-phosphatase activities. The end-healing domain Rnl1-(394-694) consists of a proximal 5'-kinase module with an essential P-loop motif (404GSGKS408) and a distal 3'-phosphatase module with an essential acylphosphatase motif (560DLDGT564)) [Martins 2004]; Rnl1 (trifunctional enzyme catalzes RNA ligase, polynucleotide 5'-kinase, and polynucleotide 3'-phosphatase activities. The end-healing domain Rnl1-(394-694) consists of a proximal 5'-kinase module with an essential P-loop motif (404GSGKS408) and a distal 3'-phosphatase module with an essential acylphosphatase motif (560DLDGT564)) [Martins 2004]

References:
[Habraken 1988] Habraken, Y.; Verly, W.G. Further purification and characterization of the DNA 3-phosphatase from rat-liver chromatin which is also a polynucleotide 5-hydroxyl kinase (1988), Eur. J. Biochem., 171, 59-66.
[Habraken 1986] Habraken, Y.; Verly, W.G. Chromatin 3-phosphatase/5-OH kinase cannot transfer phosphate from 3 to 5 across a strand nick in DNA (1986), Nucleic Acids Res., 14, 8103-8110.
[Habraken 1983] Habraken, Y.; Verly, W.G. The DNA 3-phosphatase and 5-hydroxyl kinase of rat liver chromatin (1983), FEBS Lett., 160, 46-50.
[Pheiffer 1982] Pheiffer, B.H.; Zimmerman, S.B. 3-Phosphatase activity of the DNA kinase from rat liver (1982), Biochem. Biophys. Res. Commun., 109, 1297-1302.
[Sirotkin 1978] Sirotkin, K.; Cooley, W.; Runnels, J.; Snyder, L.R. A role in true-late gene expression for the T4 bacteriophage 5 polynucleotide kinase 3 phosphatase (1978), J. Mol. Biol., 123, 221-233.
[Jilani 2002] Jilani, A.; Ramotar, D. Purification and partial characterization of a DNA 3'-phosphatase from Schizosaccharomyces pombe (2002), Biochemistry, 41, 7688-7694.
[Meijer 2002] Meijer, M.; Karimi-Busheri, F.; Huang, T.Y.; Weinfeld, M.; Young, D. Pnk1, a DNA kinase/phosphatase required for normal response to DNA damage by g-radiation or camptothecin in Schizosaccharomyces pombe (2002), J. Biol. Chem., 277, 4050-4055.
[Zhu 2004] Zhu, H.; Yin, S.; Shuman, S. Characterization of polynucleotide kinase/phosphatase enzymes from Mycobacteriophages omega and Cjw1 and vibriophage KVP40 (2004), J. Biol. Chem., 279, 26358-26369.
[Martins 2004] Martins, A.; Shuman, S. Characterization of a baculovirus enzyme with RNA ligase, polynucleotide 5'-Kinase, and polynucleotide 3'-phosphatase activities (2004), J. Biol. Chem., 279, 18220-18231.
[Blondal 2005] Blondal, T.; Hjorleifsdottir, S.; Aevarsson, A.; Fridjonsson, O.H.; Skirnisdottir, S.; Wheat, J.O.; Hermannsdottir, A.G.; Hreggvidsson, G.O.; Smith, A.V.; Kristjansson, J.K. Characterization of a 5'-polynucleotide kinase/3'-phosphatase from bacteriophage RM378 (2005), J. Biol. Chem., 280, 5188-5194.
[Zhu 2006] Zhu, H.; Shuman, S. Substrate specificity and structure-function analysis of the 3-phosphoesterase component of the bacterial NHEJ protein, DNA ligase D (2006), J. Biol. Chem., 281, 13873-13881.
[Zhu 2007] Zhu, H.; Smith, P.; Wang, L.K.; Shuman, S. Structure-function analysis of the 3' phosphatase component of T4 polynucleotide kinase/phosphatase (2007), Virology, 366, 126-136.
[Freschauf 2009] Freschauf, G.K.; Karimi-Busheri, F.; Ulaczyk-Lesanko, A.; Mereniuk, T.R.; Ahrens, A.; Koshy, J.M.; Rasouli-Nia, A.; Pasarj, P.; Holmes, C.F.; Rininsland, F.; Hall, D.G.; Weinfeld, M. Identification of a small molecule inhibitor of the human DNA repair enzyme polynucleotide kinase/phosphatase (2009), Cancer Res., 69, 7739-7746.
[Song 2010] Song, C.; Zhang, C.; Zhao, M. Development of a high-throughput screening platform for DNA 3'-phosphatases and their inhibitors based on a universal molecular beacon and quantitative real-time PCR (2010), Chem. Asian J., 5, 1146-1151.
[Mani 2010] Mani, R.S.; Yu, Y.; Fang, S.; Lu, M.; Fanta, M.; Zolner, A.E.; Tahbaz, N.; Ramsden, D.A.; Litchfield, D.W.; Lees-Miller, S.P.; Weinfeld, M. Dual modes of interaction between XRCC4 and polynucleotide kinase/phosphatase: implications for nonhomologous end joining (2010), J. Biol. Chem., 285, 37619-37629.
[Weinfeld 2011] Weinfeld, M.; Mani, R.S.; Abdou, I.; Aceytuno, R.D.; Glover, J.N. Tidying up loose ends: the role of polynucleotide kinase/phosphatase in DNA strand break repair (2011), Trends Biochem. Sci., 36, 262-271.
[Kashkina 2012] Kashkina, E.; Qi, T.; Weinfeld, M.; Young, D. Polynucleotide kinase/phosphatase, Pnk1, is involved in base excision repair in Schizosaccharomyces pombe (2012), DNA Repair, 11, 676-683.
[Siribal 2011] Siribal, S.; Weinfeld, M.; Karimi-Busheri, F.; Mark Glover, J.N.; Bernstein, N.K.; Aceytuno, D.; Chavalitshewinkoon-Petmitr, P. Molecular characterization of Plasmodium falciparum putative polynucleotide kinase/phosphatase (2011), Mol. Biochem. Parasitol., 180, 1-7.
[Liu 2014] Liu, X.; Ge, J.; Wang, X.; Wu, Z.; Shen, G.; Yu, R. Development of a highly sensitive sensing platform for T4 polynucleotide kinase phosphatase and its inhibitors based on WS2 nanosheets (2014), Anal. Methods, 6, 7212-7217.
[Jiang 2014] Jiang, H.X.; Kong, D.M.; Shen, H.X. Amplified detection of DNA ligase and polynucleotide kinase/phosphatase on the basis of enrichment of catalytic G-quadruplex DNAzyme by rolling circle amplification (2014), Biosens. Bioelectron., 55, 133-138.
[Das 2013] Das, U.; Shuman, S. Mechanism of RNA 2,3-cyclic phosphate end healing by T4 polynucleotide kinase-phosphatase (2013), Nucleic Acids Res., 41, 355-365.
[Ma 2016] Ma, C.; Jin, S.; Wang, J.; Wang, K.; Liu, H.; Wu, K. A fluorescence-based assay for T4 polynucleotide kinase/phosphatase activity based on a terminal transferase-aided photoinduced electron transfer strategy (2016), Anal. Methods, 8, 1989-1994 .
[Havali-Shahriari 2017] Havali-Shahriari, Z.; Weinfeld, M.; Glover, J.N. Characterization of DNA substrate binding to the phosphatase domain of the DNA repair enzyme polynucleotide kinase/phosphatase (2017), Biochemistry, 56, 1737-1745 .
[Shimada 2015] Shimada, M.; Dumitrache, L.C.; Russell, H.R.; McKinnon, P.J. Polynucleotide kinase-phosphatase enables neurogenesis via multiple DNA repair pathways to maintain genome stability (2015), EMBO J., 34, 2465-2480 .
[Zhang 2019] Zhang, X.; Liu, Q.; Jin, Y.; Li, B. Determination of the activity of T4 polynucleotide kinase phosphatase by exploiting the sequence-dependent fluorescence of DNA-templated copper nanoclusters (2019), Microchim. Acta, 186, 003 .
[Chatterjee 2015] Chatterjee, A.; Saha, S.; Chakraborty, A.; Silva-Fernandes, A.; Mandal, S.M.; Neves-Carvalho, A.; Liu, Y.; Pandita, R.K.; Hegde, M.L.; Hegde, P.M.; Boldogh, I.; Ashizawa, T.; Koeppen, A.H.; Pandita, T.K.; Maciel, P.; Sarkar, P.S.; Hazra, T.K. The role of the mammalian DNA end-processing enzyme polynucleotide kinase 3-phosphatase in spinocerebellar ataxia type 3 pathogenesis (2015), PLoS Genet., 11, e1004749 .
[Dong 2015] Dong, Z.; Zhang, L.; Qiao, M.; Ge, J.; Liu, A.; Li, Z. A label-free assay for T4 polynucleotide kinase/phosphatase activity and its inhibitors based on poly(thymine)-templated copper nanoparticles (2015), Talanta, 146, 253-258 .